Sucrase-isomaltase, intestinal (gene SI, UniProt P14410, HMDBP00290); also called Isomaltase, Sucrase

Organism: Homo sapiens
Type: enzyme
EC: 3.2.1.48, 3.2.1.10
Location: Single-pass type II membrane protein; Apical cell membrane
General function: Involved in catalytic activity
Specific function: Plays an important role in the final stage of carbohydrate digestion. Isomaltase activity is specific for both alpha-1,4- and alpha-1,6-oligosaccharides.
Domains: Glyco_hydro_31 (PF01055), Trefoil (PF00088)

Reactions
reaction R00801 (experimental data)
reaction R00802 (experimental data)
reaction R01718 (experimental data)
Dextrin + Water = alpha-D-Glucose + Dextrin (experimental data; R01791)
Neohancoside D+Water = D-Fructose + D-Glucose (experimental data; R06087)
Neohancoside D + Water = D-Fructose + Alpha-D-Glucose (experimental data; R06088)
reaction R06199 (experimental data)

Associated metabolites
alpha-D-Glucose; Uridine diphosphate glucose; Isomaltose; D-Fructose; Dextrin; D-Glucose; Sucrose; Water; Acarbose (PMID 12864906, 15322845, 16169004, 2962844, 6226260)

Pathways
Carbohydrate digestion and absorption (map04973); Galactose metabolism (map00052); Glycogen synthetase deficiency (SMP00552); Glycogenosis, Type III. Cori disease, Debrancher glycogenosis (SMP00553); Glycogenosis, Type IV. Amylopectinosis, Anderson disease (SMP00554); Glycogenosis, Type VI. Hers disease (SMP00555); Mucopolysaccharidosis VI. Sly syndrome (SMP00556); Starch and Sucrose Metabolism (SMP00058); Starch and sucrose metabolism (map00500); Sucrase-isomaltase deficiency (SMP00557)

Gene Ontology
Biological process: response to sucrose stimulus; response to starvation; response to glucocorticoid stimulus; response to vitamin A; small molecule metabolic process; carbohydrate metabolic process; response to fructose stimulus; aging; polysaccharide digestion; response to insulin stimulus
Cellular component: apical plasma membrane; integral to membrane; Golgi apparatus; membrane raft; plasma membrane; brush border
Function: hydrolase activity; hydrolase activity, hydrolyzing o-glycosyl compounds; catalytic activity; hydrolase activity, acting on glycosyl bonds
Molecular function: sucrose alpha-glucosidase activity; oligo-1,6-glucosidase activity; carbohydrate binding
Process: carbohydrate metabolic process; primary metabolic process; metabolic process

References
PMID 15489334, PMID 16641997, PMID 1353958, PMID 2962903, PMID 1677636, PMID 8609217, PMID 10903344, PMID 11340066, PMID 14724820, PMID 16329100